microRNA: hsa-miR-3120-3p
Species: Homo sapiens
Database: miRTarBase
Content: experimentally tested microRNA to target interactions; genes are those of the organism named

Weak evidence from HITS-CLIP, PMID 19536157 (9):
APP, C1orf115, DKK3, ENTHD1, LAPTM4B, MPEG1, OTUD5, TRERF1, ZNF706

Weak evidence from HITS-CLIP, PMID 23313552 (12):
SLC16A9, SOD2, CYB561, GATAD2B, CHST2, NAP1L4, TLCD5, PAK2, GPR137C, PDE4D, ZFR, SCD

Weak evidence from HITS-CLIP, PMID 23824327 (17):
- DCX (doublecortin)
- DNMBP (dynamin binding protein)
- FNBP1L (formin binding protein 1 like)
- STARD3NL (STARD3 N-terminal like)
- CD1D (CD1d molecule)
- NDUFB5 (NADH:ubiquinone oxidoreductase subunit B5)
- SLC35E2A (solute carrier family 35 member E2A (pseudogene))
- CTTNBP2NL (CTTNBP2 N-terminal like)
- C1orf50 (chromosome 1 open reading frame 50)
- IRS1 (insulin receptor substrate 1)
- TSC22D2 (TSC22 domain family member 2)
- HS3ST5 (heparan sulfate-glucosamine 3-sulfotransferase 5)
- SNRPD1 (small nuclear ribonucleoprotein D1 polypeptide)
- COL12A1 (collagen type XII alpha 1 chain)
- ACAP2 (ArfGAP with coiled-coil, ankyrin repeat and PH domains 2)
- MYRF (myelin regulatory factor)
- ELOVL6 (ELOVL fatty acid elongase 6)

Weak evidence from HITS-CLIP, PMID 27418678 (1):
NDRG4

Weak evidence from PAR-CLIP, PMID 20371350 (11):
SLFN11, COX5B, COMMD3-BMI1, HIC2, LCOR, POU2F1, SRSF10, YOD1, BMI1, SHC3, SLC7A2

Weak evidence from PAR-CLIP, PMID 21572407 (13):
MAP3K21, DR1, RPL7L1, UGCG, PRKACB, GNB1, MPRIP, FANCM, SEC61A1, CRTC1, MSMO1, CD46, RALGPS1

Weak evidence from PAR-CLIP, PMID 22012620 (11):
FKBP9, DHX35, ZNF292, TBC1D15, CUL3, CCNL2, FAM241A, ZNF567, AGO2, SNX3, RAB32

Weak evidence from PAR-CLIP, PMID 22100165 (2):
- ADM (adrenomedullin)
- HOOK1 (hook microtubule tethering protein 1)

Weak evidence from PAR-CLIP, PMID 22291592 (1):
POU6F2

Weak evidence from PAR-CLIP, PMID 23446348 (6):
- CRISPLD2 (cysteine rich secretory protein LCCL domain containing 2)
- PCMTD1 (protein-L-isoaspartate (D-aspartate) O-methyltransferase domain containing 1)
- PLK1 (polo like kinase 1)
- RAN (RAN, member RAS oncogene family)
- SLC30A4 (solute carrier family 30 member 4)
- SYP (synaptophysin)

Weak evidence from PAR-CLIP, PMID 23592263 (30):
LIMA1, RAB14, TNRC6B, FBLN5, USP53, WEE1, NUP133, TRAF2, SHOC2, XRCC6, LYSMD3, TXNDC5, ZNF432, AMER1, LFNG, NUFIP2, MANEA, LIFR, ARL6IP1, RIMOC1, BCL2L11, PLA2G2D, RBM12, IPPK, GABARAP,
ASXL3, METTL21A, CDC25A, HMGB3, NLK

Weak evidence from PAR-CLIP, PMID 24398324 (2):
TUBB2A, NCOA2

Weak evidence from PAR-CLIP, PMID 26701625 (7):
HOXC11, SDHAF2, GRB2, EIF2S3, BCL2L1, SCAMP4, RNF187

Weak evidence from PAR-CLIP, PMID 27292025 (6):
- CLDN12 (claudin 12)
- KRTAP5-4 (keratin associated protein 5-4)
- PIP4K2C (phosphatidylinositol-5-phosphate 4-kinase type 2 gamma)
- RHPN2 (rhophilin Rho GTPase binding protein 2)
- STX3 (syntaxin 3)
- WASF2 (WASP family member 2)
